The major microbial Trp-dependent IAA synthesis pathways
The Distribution of Tryptophan-Dependent Indole-3-Acetic Acid Synthesis Pathways in Bacteria Unraveled by Large-Scale Genomic Analysis. Pengfan Zhang, et al. Molecules. 2019 Apr;24(7):1411. PMC6479905, F1

The major microbial Trp-dependent IAA synthesis pathways. Different pathways are depicted with different colors. In our study, we decompose each pathway into three parts: the first part represents the first step of IAA synthesis or the Trp-catalyzing step (dashed lines in the figure); the second part represents synthesizing IAA from Trp or the de novo IAA synthesis; the third part represents synthesizing IAA from intermediates (IPA, IAM, TPM, IAN).
